microRNA: hsa-miR-191-3p
Species: Homo sapiens
Database: miRTarBase
Content: experimentally tested microRNA to target interactions; genes are those of the organism named

Weak evidence from CLASH, PMID 23622248 (3):
- MAPK8IP1 (mitogen-activated protein kinase 8 interacting protein 1)
- TBC1D9B (TBC1 domain family member 9B)
- XPNPEP3 (X-prolyl aminopeptidase 3)

Weak evidence from HITS-CLIP, PMID 23824327 (2):
LARP4B ZNF557

Weak evidence from PAR-CLIP, PMID 21572407 (5):
ENPP5 SSTR2 GABPB1 PTK6 PDE12

Weak evidence from PAR-CLIP, PMID 22012620 (1):
DPY19L3

Weak evidence from PAR-CLIP, PMID 22100165 (1):
IFNK

Weak evidence from PAR-CLIP, PMID 23446348 (3):
DMKN, MED18, MAP7D1

Weak evidence from PAR-CLIP, PMID 24398324 (1):
- ACTB (actin beta)

Weak evidence from PAR-CLIP, PMID 26701625 (5):
- MIDN (midnolin)
- LINC01556 (long independently transcribed non-coding RNA 1556)
- SURF4 (surfeit 4)
- TRAF7 (TNF receptor associated factor 7)
- HMGB1 (high mobility group box 1)

Weak evidence from PAR-CLIP, PMID 27292025 (4):
- MTX3 (metaxin 3)
- FCRL2 (Fc receptor like 2)
- GABPB2 (GA binding protein transcription factor subunit beta 2)
- RPL7L1 (ribosomal protein L7 like 1)
